Reaction: diphosphate + gamma-humulene = (2E,6E)-farnesyl diphosphate
Mass and charge balanced.
Compounds:
- diphosphate (MNXM11; chebi:33019), HO7P2, charge -3, SMILES [H]OP(=O)([O-])OP(=O)([O-])[O-]
- gamma-humulene (MNXM1364085; chebi:49290), C15H24, charge 0, SMILES C=C1C=CC(C)(C)CCCC(C)=CCC1
- (2E,6E)-farnesyl diphosphate (MNXM1363833; chebi:175763), C15H25O7P2, charge -3, SMILES CC(C)=CCC/C(C)=C/CC/C(C)=C/COP(=O)([O-])OP(=O)([O-])[O-]

The same reaction in each source database:
- Rhea: (2E,6E)-farnesyl diphosphate = gamma-humulene + diphosphate

Names: gamma-humulene synthase
EC numbers: 4.2.3.56 (gamma-humulene synthase)
Source identifiers: Rhea 25456
MetaNetX MNXR196150
